L-tryptophan biosynthesis in Vibrio campbellii (strain ATCC BAA-1116)

Class: Amino-acid biosynthesis

Sub-pathway: L-tryptophan from chorismate
Step 2 of 5: Anthranilate phosphoribosyltransferase, gene trpD (VIBHAR_02760), UniProt A7MRZ7, EC 2.4.2.18
  N-(5-phospho-beta-D-ribosyl)anthranilate + diphosphate = 5-phospho-alpha-D-ribose 1-diphosphate + anthranilate [RHEA:11768]
  Cofactors: Mg(2+)
  Evidence for the pathway: by sequence model
Step 5 of 5: Tryptophan synthase beta chain, gene trpB (VIBHAR_02762), UniProt A7MRY0, EC 4.2.1.20
  (1S,2R)-1-C-(indol-3-yl)glycerol 3-phosphate + L-serine = D-glyceraldehyde 3-phosphate + L-tryptophan + H2O [RHEA:10532]
  Cofactors: pyridoxal 5'-phosphate
  Evidence for the pathway: by sequence model
